Relations of Homo sapiens EVA1C in Comparative Toxicogenomics Database, through Pathway Commons
Gene-to-gene relations here were derived automatically, often by joining two papers through a shared chemical. They need not mean that one gene acts on the other.

EVA1C has its expression controlled by TGFB1 [PMID 30165855].
EVA1C is affected by 17beta-estradiol [PMID 30165855]; Copper [PMID 20971185]; N(alpha)-methyl-L-tryptophan [PMID 31054353]; benzo[a]pyrene [PMID 22316170, 27901495, 30453624]; benzo[a]pyrene diol epoxide I [PMID 19150397]; benzo[e]pyrene [PMID 30157460]; bisphenol A [PMID 31601247]; cisplatin [PMID 27392435]; cobalt dichloride [PMID 19320972]; dexamethasone [PMID 25047013]; doxorubicin [PMID 29803840]; fonofos [PMID 22847954]; methapyrilene [PMID 30157460]; nickel sulfate [PMID 22714537]; parathion [PMID 22847954]; temozolomide [PMID 31758290]; terbufos [PMID 22847954]; testosterone [PMID 33359661]; tris(2-butoxyethyl) phosphate [PMID 29024780]; valproic acid [PMID 29154799].